PRKG1 (Homo sapiens): relations recorded in HumanCyc
Pathway Commons derived these pairs by rule from the database's reactions. Any PMIDs belong to those reactions, and may not test the pair.

PRKG1 catalyses a step that follows the step catalysed by OGA [PMID 11788610].